Curated chemical-gene interactions, Comparative Toxicogenomics Database
Organism: Homo sapiens

Effects on cell and tissue processes:
- the compound inhibits the reaction [Hydrogen Peroxide results in increased detection of oxidative stress], in Human Umbilical Vein Endothelial Cells (PMID 26163455)

Compound: 7-mono-O-(beta-hydroxyethyl)rutoside (MeSH C000598830)
